Type: peptide

Targets:
Interleukin-10 receptor [IL10RA|IL10RB] (agonist; human)
Interleukin 10 receptor, α subunit [IL10RA] (agonist; pEC50 9.7-10.3; human; PMID 19161426)

Ligand: IL-10